A biosynthetic gene cluster
Organism: Actinobacteria bacterium OK006 (NCBI taxon 1592326)
Biosynthetic class: NRPS, Type I; PKS
Locus: NZ_LJCU01000236.1, positions 101713-146406
Annotation: completeness unknown, quality questionable.

Genes, in cluster order
- OK006_RS36460 (WP_082417547.1): tryptophan 7-halogenase. predicted role: biosynthetic, additional; domains Trp_halogenase
- OK006_RS36465 (WP_054234617.1): non-ribosomal peptide synthetase. predicted role: biosynthetic; domain order Condensation_Starter - AMP-binding - PCP - Condensation_LCL - AMP-binding - nMT - PCP
- OK006_RS36470 (WP_054234618.1): MbtH family protein. predicted role: biosynthetic, additional
- OK006_RS36475 (WP_054234619.1): enediyne antibiotic chromoprotein. predicted role: biosynthetic; domains Neocarzinostat
- OK006_RS36480 (WP_054234620.1): ABC transporter permease. predicted role: transport
- OK006_RS36485 (WP_054234621.1): ATP-binding cassette domain-containing protein. predicted role: transport
- OK006_RS36490 (WP_054234622.1): beta-ketoacyl-[acyl-carrier-protein] synthase family protein. predicted role: biosynthetic, additional; domain order PKS_KS(Iterative-KS); EC 2.3.1.-
- OK006_RS36495 (WP_054234623.1): beta-ketoacyl synthase N-terminal-like domain-containing protein. predicted role: biosynthetic, additional; domains ketoacyl-synt
- OK006_RS36500 (WP_054234624.1): NAD(P)/FAD-dependent oxidoreductase. predicted role: biosynthetic, additional; domains DAO
- OK006_RS36505 (WP_054234625.1): class I SAM-dependent methyltransferase. predicted role: biosynthetic, additional; domains Methyltransf_3; EC 2.1.1.-
- OK006_RS36510 (WP_054234626.1): hypothetical protein
- OK006_RS36515 (WP_054234627.1): acyl carrier protein. predicted role: biosynthetic, additional; domain order PP-binding
- OK006_RS36520 (WP_054234628.1): beta-ketoacyl-[acyl-carrier-protein] synthase family protein. predicted role: biosynthetic, additional; domain order PKS_KS(Iterative-KS); EC 2.3.1.-
- OK006_RS36525 (WP_054234629.1): beta-ketoacyl synthase N-terminal-like domain-containing protein. predicted role: biosynthetic; domain order PKS_KS(Iterative-KS)
- OK006_RS36530 (WP_054234630.1): beta-ketoacyl synthase N-terminal-like domain-containing protein. predicted role: biosynthetic, additional; domains t2fas, ketoacyl-synt
- OK006_RS36535 (WP_082417543.1): alpha/beta hydrolase. predicted role: biosynthetic, additional; domains Abhydrolase_6
- OK006_RS36540 (WP_054234632.1): hypothetical protein
- OK006_RS36545 (WP_054234633.1): beta-ketoacyl synthase N-terminal-like domain-containing protein. predicted role: biosynthetic, additional; domains t2fas
- OK006_RS36550 (WP_054234634.1): 3-oxoacyl-ACP reductase FabG. predicted role: biosynthetic, additional; domain order PKS_KR; EC 1.1.1.100
- OK006_RS36555 (WP_054234635.1): DsbA family protein
- OK006_RS36560 (WP_054234636.1): acyl carrier protein. predicted role: biosynthetic, additional; domain order PP-binding
- OK006_RS36565 (WP_054234637.1): hypothetical protein
- OK006_RS36570 (WP_054234638.1): DsrE family protein
- OK006_RS58490 (WP_054234639.1): DsrE family protein
- OK006_RS58495 (WP_054234640.1): hypothetical protein
- OK006_RS36585 (WP_067733580.1): hypothetical protein. predicted role: biosynthetic, additional
- OK006_RS36590 (WP_054234641.1): NB-ARC domain-containing protein. predicted role: regulatory
- OK006_RS36595 (WP_097286309.1): DUF3995 domain-containing protein
- OK006_RS36600 (WP_159055335.1): DUF6191 domain-containing protein
- OK006_RS36605 (WP_054234643.1): non-ribosomal peptide synthetase. predicted role: biosynthetic; domain order Condensation_LCL - AMP-binding - nMT - PCP - Condensation_LCL - AMP-binding - PCP - Condensation_LCL - AMP-binding - PCP - Thioesterase; EC 1.14.-.-
- OK006_RS36610 (WP_054234644.1): cation:proton antiporter. predicted role: transport

Assembly line
Modules named Unk have no recorded position, so they may be out of order or listed twice.
Module Unk01 on OK006_RS36465 (NRPS type1): adenylation selecting tyrosine [Structure-based inference; Sequence-based prediction]
Module Unk02 on OK006_RS36465 (NRPS type1): adenylation selecting tyrosine [Structure-based inference; Sequence-based prediction]
Module Unk03 on OK006_RS36605 (NRPS type1): adenylation selecting phenylalanine [Structure-based inference; Sequence-based prediction]
Module Unk04 on OK006_RS36605 (NRPS type1): adenylation selecting serine [Structure-based inference; Sequence-based prediction]
Module Unk05 on OK006_RS36605 (NRPS type1): adenylation selecting glycine [Structure-based inference; Sequence-based prediction]

References: PMID 30694017, doi:10.7164/antibiotics.46.222

This cluster makes pepticinnamin E (MIBiG BGC0002014).

Compounds
- pepticinnamin E: also called Pepticinnamine E; C49H54ClN5O10, 907.3559 Da; SMILES CC/C=C/CC1=CC=CC=C1/C=C/C(=O)N[C@H](CC2=CC=C(C=C2)O)C(=O)[C@](CC3=CC=CC=C3)(C(=O)OC[C@@H]4C(=O)NCC(=O)N4)N(C)C(=O)[C@H](CC5=C(C(=C(C=C5)OC)O)Cl)NC; bioactivity: cytotoxic at 0.3 micromolar; database ids pubchem:6444270